Proline-specific permease proY (proY, PA5097)

Organism: Pseudomonas aeruginosa PAO1
Location: Cell inner membrane; Multi-pass membrane protein
General function: Involved in transport
Specific function: Permease that is involved in the transport across the cytoplasmic membrane of proline